POLDIP3 (polymerase (DNA-directed), delta interacting protein 3)
Signalling relations curated in SPIKE. Organism: Homo sapiens.

Upstream: ATM regulates (effect not stated) POLDIP3 by phosphorylation [Matsuoka 2007, PMID 17525332]
Interacts with: POLD2 (IP) [PMID 16189514]; NCBP1 (IP) [PMID 18423201]